Integrative transcriptomic and TMT-based proteomic analysis reveals the mechanism by which AtENO2 affects seed germination under salt stress
Integrative transcriptomic and TMT-based proteomic analysis reveals the mechanism by which AtENO2 affects seed germination under salt stress. Yu Wu, et al. Front Plant Sci. 2022;13:1035750. PMC9634073, F8

Mechanistic model of AtENO2 affecting seed germination under salt stress Under salt stress, AtENO2 gene mutation up-regulated genes and proteins related to the ABA signaling pathway. The mutant also down-regulated genes and proteins related to stress, GA, and ROS scavenging, ultimately affecting seed germination rate.
